Pathway figure: Generation of a biological network of genes of the most significant Canonical Pathways for the Il10-/- (EF·CIF vs
Paper: Changes in colon gene expression associated with increased colon inflammation in interleukin-10 gene-deficient mice inoculated with Enterococcus species. Matthew PG Barnett, et al. BMC Immunol. 2010;11:39-39. PMC2912833, F4
Possible Homo sapiens genes, matched automatically to the figure's text: SLC27A1, MT-CO2, NFKBIE, NR5A2, SOCS3, IFNAR2, CD14, TNF, HLA-G, ATF4, STAT1, IL18, B2M, TAP2, HLA-DMB, HLA-DRB1, FCGR2A
Possible Mus musculus genes, matched automatically to the figure's text: Slc27a1, mt-Co2, Nfkbie, Nr5a2, Socs3, Ifnar2, Cd14, Tnf, Atf4, Stat1, Il18, B2m, Tap2

Caption: Generation of a biological network of genes of the most significant Canonical Pathways for the Il10-/- (EF·CIF vs. C) comparison. The network was generated by IPA using all molecules from significantly affected Canonical Pathways (Oxidative Phosphorylation; Antigen Presentation Pathway; IL-10 Signaling; Interferon Signaling; LPS/IL-1 mediated inhibition of RXR function; Circadian Rhythm Signaling). Connections were applied based on known interactions between these genes within the Ingenuity Pathways Knowledge Base. Central genes and their direct interactions were identified and were supported by published information. *Genes that are detected 2 or more times on the array. Genes or gene products are represented as nodes, and the biological relationship between two nodes is represented as a line (i.e. an edge). All edges are supported by at least 1 reference from the literature. Red and green coloured nodes indicate genes with up- and down-regulated expression, respectively. The intensity of the colours specifies the degree of up- or down-regulation. Greater intensity represents a higher level of differential expression. Nodes and edges are displayed with various shapes and labels that present the functional class of genes and the nature of the relationships between the nodes, as shown in the legend to Figure 3.
